Organism: Homo sapiens

Regulation collected from pathway and interaction resources:
- INHBA (Inhibin beta A chain) activates [this gene product] [CellTalkDB, EMBRACE, Fantom5, HPMR, Ramilowski2015, Wang, connectomeDB2020, iTALK; PMID 10918299]
- INHBB (Inhibin beta B chain) activates [this gene product] [HPMR, Wang; PMID 10918299]
- CTNNB1 (Catenin beta-1) induces transcription of [this gene product] [TFactS; PMID 12782598, 14660579]
- FOXF2 (Forkhead box protein F2) induces transcription of [this gene product] [TRRUST, DoRothEA confidence D; PMID 19562724]
- HDAC1 (Histone deacetylase 1) represses transcription of [this gene product] [TRRUST; PMID 24448807]
- SMAD3 (SMAD family member 3) induces transcription of [this gene product] [ExTRI, NTNU.Curated, TFactS, TRRUST, DoRothEA confidence A; PMID 15240101]
- SMAD4 (SMAD family member 4) induces transcription of [this gene product] [ExTRI, NTNU.Curated, ReMap, TFactS, TRRUST, DoRothEA confidence A; PMID 15240101]
- hsa-miR-20b-5p targets the mRNA of [this gene product] [miRTarBase; PMID 21042576, 31636010]
- hsa-miR-20;hsa-miR-20a targets the mRNA of [this gene product] [miRTarBase; PMID 21743293]
- Binding partners, no direction known: SOX30 [HPRD, SPIKE; PMID 16189514]

Intercellular roles and location: cell surface, extracellular, intracellular, plasma membrane transmembrane, receptor, receptor regulator, transmembrane, transmembrane predicted
SignaLink pathways: TGF

Target: BAMBI
Identifier: Q13145
Protein name: BMP and activin membrane-bound inhibitor homolog